thromboxane B2(out) + 2 (S)-lactate(in) = thromboxane B2(in) + 2 (S)-lactate(out)
Rhea reaction RHEA:74407

Left side:
- thromboxane B2 [thromboxane B2(1−)] (outside): CHEBI:90696; formula C20H33O6, charge -1; SMILES CCCCC[C@H](O)/C=C/[C@H]1OC(O)C[C@H](O)[C@@H]1C/C=C\CCCC(=O)[O-]
- 2 x (S)-lactate (inside): CHEBI:16651; formula C3H5O3, charge -1; SMILES C[C@H](O)C(=O)[O-]
Right side:
- thromboxane B2 [thromboxane B2(1−)] (inside): CHEBI:90696; formula C20H33O6, charge -1; SMILES CCCCC[C@H](O)/C=C/[C@H]1OC(O)C[C@H](O)[C@@H]1C/C=C\CCCC(=O)[O-]
- 2 x (S)-lactate (outside): CHEBI:16651; formula C3H5O3, charge -1; SMILES C[C@H](O)C(=O)[O-]
Reaction SMILES (left to right): CCCCC[C@H](O)/C=C/[C@H]1OC(O)C[C@H](O)[C@@H]1C/C=C\CCCC(=O)[O-].C[C@H](O)C(=O)[O-].C[C@H](O)C(=O)[O-]>>CCCCC[C@H](O)/C=C/[C@H]1OC(O)C[C@H](O)[C@@H]1C/C=C\CCCC(=O)[O-].C[C@H](O)C(=O)[O-].C[C@H](O)C(=O)[O-]
Status: approved, transport across a membrane, chemically balanced.

Enzymes curated in Swiss-Prot (3 proteins, 3 organisms):
- Homo sapiens (Human): SLCO2A1, Solute carrier organic anion transporter family member 2A1 (Q92959; curator inference; PMID:8787677)
- Mus musculus (Mouse): Slco2a1, Solute carrier organic anion transporter family member 2A1 (Q9EPT5; by similarity)
- Rattus norvegicus (Rat): Slco2a1, Solute carrier organic anion transporter family member 2A1 (Q00910; by similarity)

Literature: PMID:8787677
